Pathway figure: The pathway signaling to ERESs
Paper: MAPK signaling to the early secretory pathway revealed by kinase/phosphatase functional screening. Hesso Farhan, et al. J Cell Biol. 2010 Jun 14;189(6):997-1011. PMC2886346, Figure 10
Text mining of the figure suggests these Homo sapiens genes: EGF, EGFR, NF1, MAP3K1

Caption: Model of the pathway signaling to ERESs. EGFR, EGF receptor.
